Organism: Neisseria meningitidis serogroup B (strain ATCC BAA-335 / MC58)

Member: dTDP-glucose 4,6-dehydratase, gene rfbB1 (NMB0063), UniProt P55294, EC 4.2.1.46
  dTDP-alpha-D-glucose = dTDP-4-dehydro-6-deoxy-alpha-D-glucose + H2O [RHEA:17221]
  Cofactors: NAD(+)
  Evidence for the pathway: by similarity

Pathway: LPS O-antigen biosynthesis (bacterial outer membrane biogenesis) in Neisseria meningitidis serogroup B (strain ATCC BAA-335 / MC58).
